slc25a42 (ZFIN:ZDB-GENE-060825-313)
Organism: Danio rerio
Type: Gene Ontology causal activity model

Annotated activities:
- slc25a42 acts causally upstream of or within mitochondrial membrane organization [mutant phenotype: PMID 26541337]